diacylglyceryl-N,N,N-trimethylhomoserine (18:1(11Z)/18:2(9Z,12Z)) (cpd30264) in ModelSEED biochemistry

Formed in:
- 2 NADH + O2 + 2 H+ + diacylglyceryl-N,N,N-trimethylhomoserine (18:1(11Z)/18:1(9Z)) <=> 2 H2O + 2 NAD + diacylglyceryl-N,N,N-trimethylhomoserine (18:1(11Z)/18:2(9Z,12Z)) (rxn34938)
Consumed in:
- 2 NADH + O2 + 2 H+ + diacylglyceryl-N,N,N-trimethylhomoserine (18:1(11Z)/18:2(9Z,12Z)) <=> 2 H2O + 2 NAD + diacylglyceryl-N,N,N-trimethylhomoserine (18:1(11Z)/18:3(5Z,9Z,12Z)) (rxn34933)